Cops3: innate immunity interactions
Curated in InnateDB. Organism: Mus musculus.

CUL1 interacts with Cops3 (physical association). affinity chromatography technology, fibroblast, embryonic fibroblast cell line, PMID 11337588